MNXR202101: reaction in the MetaNetX namespace

Reaction: PMF [side 1] + 1-(5Z,8Z,11Z,14Z-eicosatetraenoyl)-sn-glycero-3-phosphocholine [side 1] = PMF [side 2] + 1-(5Z,8Z,11Z,14Z-eicosatetraenoyl)-sn-glycero-3-phosphocholine [side 2]
Mass and charge balanced. Transport between compartments.
Compounds:
- PMF (MNXM01; mnx:PMF), H, charge 1, SMILES [H+]
- 1-(5Z,8Z,11Z,14Z-eicosatetraenoyl)-sn-glycero-3-phosphocholine (MNXM167078; chebi:74344), C28H50NO7P, charge 0, SMILES CCCCC/C=C\C/C=C\C/C=C\C/C=C\CCCC(=O)OC[C@@H](O)COP(=O)([O-])OCC[N+](C)(C)C

The same reaction in each source database:
- Rhea 74451: 1-(5Z,8Z,11Z,14Z-eicosatetraenoyl)-sn-glycero-3-phosphocholine(out) + H(+)(out) = 1-(5Z,8Z,11Z,14Z-eicosatetraenoyl)-sn-glycero-3-phosphocholine(in) + H(+)(in)
